# acetyl-CoA acetyltransferase 1
Class: enzyme
Family: Lanosterol biosynthesis pathway
Genes: human ACAT1; mouse Acat1; rat Acat1

Ligands:
- K-604 (inhibitor, inhibition, selective; pIC50 6.3; human; PMID 16820149)
- SM-32504 (inhibitor, inhibition; pIC50 8.0; rat; PMID 16242323)
- SMP-797 (inhibitor, inhibition; pIC50 7.7; rat; PMID 16242323)
- compound 15a [PMID: 16242323] (inhibitor, inhibition; pIC50 7.8; rat; PMID 16242323)
- compound 15b [PMID: 16242323] (inhibitor, inhibition; pIC50 8.1; rat; PMID 16242323)
- compound 16 [PMID: 16242323] (inhibitor, inhibition; pIC50 8.3; rat; PMID 16242323)
- compound 18a [PMID: 16242323] (inhibitor, inhibition; pIC50 6.4; rat; PMID 16242323)
- compound 18b [PMID: 16242323] (inhibitor, inhibition; pIC50 6.2; rat; PMID 16242323)
- compound 22c [PMID: 16242323] (inhibitor, inhibition; pIC50 7.2; rat; PMID 16242323)
- compound 22d [PMID: 16242323] (inhibitor, inhibition; pIC50 7.4; rat; PMID 16242323)
- compound 26a [PMID: 16242323] (inhibitor, inhibition; pIC50 6.3; rat; PMID 16242323)
- compound 26b [PMID: 16242323] (inhibitor, inhibition; pIC50 6.4; rat; PMID 16242323)
- compound 26c [PMID: 16242323] (inhibitor, inhibition; pIC50 6.3; rat; PMID 16242323)